PsrA regulon
Shewanella putrefaciens CN-32, RegPrecise 3

Biological process: Fatty acid degradation
Effector: Oleate
Regulator family: TetR
Regulator locus tag: Sputcn32_1862
Regulog: PsrA - Shewanellaceae
Regulator type: Transcription factor
Regulation mode: repressor
Size: 26 genes in 17 operons
Method: comparative genomics reconstruction; positions are relative to the first gene's start codon

Regulated operons:
Operon Sbal_0657
  Site: ATTCGAACGCACGTTTAACT at -42 (score 5)
  Sbal_0657 (Sputcn32_3181): hypothetical protein
Operon etfD
  Site: AATAAAACGCCCGTTTACAA at -70 (score 5.4)
  etfD (Sputcn32_0388): electron-transferring-flavoprotein dehydrogenase
Operon SO2935
  Sites: TTTCATTCATTTGTTTGAAA at -86 (score 4.5); TTTGAAACATGCGTTTATCA at -73 (score 4.5)
  SO2935 (Sputcn32_2396): oxidoreductase, short-chain dehydrogenase/reductase family
Operon sdhC-sdhD-sdhA-sdhB
  Site: ATTTAAATAAGCGTTTAAAT at -331 (score 5.7)
  sdhC (Sputcn32_2273): succinate dehydrogenase, cytochrome b556 subunit
  sdhD (Sputcn32_2272): succinate dehydrogenase subunit D
  sdhA (Sputcn32_2271): succinate dehydrogenase, flavoprotein subunit
  sdhB (Sputcn32_2270): succinate dehydrogenase, iron-sulfur protein
Operon echH
  Site: AATTAAACATCTGTTTGAAT at -80 (score 6.1)
  echH (Sputcn32_0764): enoyl-CoA hydratase/isomerase family protein
Operon acdH
  Site: ATTAAAACAACTGTTTTAAT at -41 (score 6.1)
  acdH (Sputcn32_2035): acyl-CoA dehydrogenase family protein
Operon SO0881-SO0882
  Site: ATTAAAACGTATGTTTAATT at -77 (score 5.9)
  SO0881 (Sputcn32_3121): conserved hypothetical protein
  SO0882 (Sputcn32_3120): oxidoreductase, GMC family
Operon etfB-etfA
  Site: ATGCAAACAGTCGTTTGAGT at -121 (score 5.2)
  etfB (Sputcn32_2511): electron transfer flavoprotein, beta subunit
  etfA (Sputcn32_2510): electron transfer flavoprotein, alpha subunit
Operon fadD2
  Site: ATCTAAACATATGTTTGATT at -66 (score 5.5)
  fadD2 (Sputcn32_0970): long-chain-fatty-acid--CoA ligase
Operon fadE2
  Site: ATTTAAACAATTGTTTGAAA at -156 (score 5.9)
  fadE2 (Sputcn32_1791): oxidoreductase, acyl-CoA dehydrogenase family
Operon psrA-fadE1
  Site: ATTTAAACGAGTGTTTTAAA at -38 (score 5.9)
  psrA (Sputcn32_1862): fatty acid degradation transcriptional regulator, TetR family
  fadE1 (Sputcn32_1863): oxidoreductase, acyl-CoA dehydrogenase family
Operon fadI-fadJ
  Site: AAACAAACAGGTGTTTAAAA at -168 (score 5.4)
  fadI (Sputcn32_2460): fatty oxidation complex, beta subunit
  fadJ (Sputcn32_2459): fatty oxidation complex, alpha subunit
Operon fadB-fadA
  Site: AATTAAACAGTCGTTTAAAT at -162 (score 6.1)
  fadB (Sputcn32_0013): fatty oxidation complex, alpha subunit
  fadA (Sputcn32_0012): fatty oxidation complex, beta subunit
Operon fadH
  Sites: TTTAAATCACTTGTTTTAAA at -31 (score 5); TTTTAAAAGGATGTTTGAAT at -18 (score 5.4)
  fadH (Sputcn32_2077): NADP-dependent 2,4-dienoyl-CoA reductase
Operon fadD1
  Site: ATTAAAACGCTCGTATGATT at -135 (score 5.4)
  fadD1 (Sputcn32_1761): long-chain-fatty-acid--CoA ligase
Operon aceB-aceA
  Site: AATTAAACGGTCGTTTTAAT at -439 (score 5.9)
  aceB (Sputcn32_1238): malate synthase A
  aceA (Sputcn32_1239): isocitrate lyase
Operon gltA
  Site: ATTTAAACGCTTATTTAAAT at -105 (score 5.7)
  gltA (Sputcn32_2274): citrate synthase
